MRH1 (SGD:S000002440)
GO-CAM causal activity model. Organism: Saccharomyces cerevisiae S288C.

Annotated activities:
- MRH1 has no recorded molecular function [GO_REF:0000015]
- MRH1 has no recorded biological process [GO_REF:0000015]
Other statements:
- MRH1 (located in endoplasmic reticulum) [PMID 26928762]
- MRH1 (located in mitochondrion) [PMID 24769239]
- MRH1 (located in plasma membrane) [PMID 16622836]